VDAC3: innate immunity interactions
Curated in InnateDB. Organism: Homo sapiens.

RNF2 (RING1B) physically associates with VDAC3 (physical association). coimmunoprecipitation, epithelial cell, prostate gland, PMID 24457600